MNXR156036: Erythrose-4-phosphate phosphatase

Reaction: D-erythrose (MNXM1092958) + phosphate (MNXM9) = D-erythrose 4-phosphate (MNXM258) + H2O (WATER)
Not balanced or not checked.

The same reaction in each source database:
- BiGG E4PP (Erythrose-4-phosphate phosphatase): Phosphate + D-erythrose = D-Erythrose 4-phosphate + H2O H2O
